beta-Cryptoxanthin (cpd05498) in ModelSEED biochemistry

formula C40H56O, charge 0, mass 552.0; SMILES CC1=C(/C=C/C(C)=C/C=C/C(C)=C/C=C/C=C(C)/C=C/C=C(C)/C=C/C2=C(C)C[C@@H](O)CC2(C)C)C(C)(C)CCC1; InChIKey DMASLKHVQRHNES-FKKUPVFPSA-N

Synonyms: (3R)-beta,beta-caroten-3-ol; beta,beta-carotene-3-ol; cryptoxanthin

KEGG C08591; MetaCyc CPD-7409; ChEBI 10362; BiGG bcryptox

Formed in:
- beta-Carotene => beta-Cryptoxanthin (rxn07389, EC 1.14.13.-, 1.14.13.129)
- Thermocryptoxanthin-11 => beta-Cryptoxanthin (rxn07416)
- Thermocryptoxanthin-13 => beta-Cryptoxanthin (rxn07417)
- Thermocryptoxanthin-15 => beta-Cryptoxanthin (rxn07418)
- NADH + O2 + H+ + beta-Carotene => H2O + NAD + beta-Cryptoxanthin (rxn28386, EC 1.14.13.129)
- NADPH + O2 + H+ + beta-Carotene => H2O + NADP + beta-Cryptoxanthin (rxn34636)
- O2 + beta-Carotene + Donor-H2 <=> H2O + beta-Cryptoxanthin + Acceptor (rxn38449, EC 1.14.13.129)
- O2 + 2 H+ + beta-Carotene + 2 Reduced-ferredoxins <=> H2O + beta-Cryptoxanthin + 2 Oxidized-ferredoxins (rxn41219)
- O2 + 2 H+ + beta-Carotene + 2 reduced [2Fe-2S]-[ferredoxin] <=> H2O + beta-Cryptoxanthin + 2 oxidized [2Fe-2S]-[ferredoxin] (rxn49948)
Consumed in:
- beta-Cryptoxanthin => Zeaxanthin (rxn07390, EC 1.14.13.-, 1.14.13.129)
- beta-Cryptoxanthin => 3-Hydroxyechinenone (rxn07395)
- beta-Cryptoxanthin <=> Thermocryptoxanthin (rxn07409)
- beta-Cryptoxanthin => 3-Hydroxyechinenone (rxn15690)
- NADH + O2 + H+ + beta-Cryptoxanthin => H2O + NAD + Zeaxanthin (rxn28387, EC 1.14.13.129)
- NADPH + O2 + H+ + beta-Cryptoxanthin => H2O + NADP + Zeaxanthin (rxn34638)
- O2 + beta-Cryptoxanthin + Donor-H2 <=> H2O + Zeaxanthin + Acceptor (rxn38450, EC 1.14.13.129)
- O2 + 2 H+ + beta-Cryptoxanthin + 2 Reduced-ferredoxins <=> H2O + Zeaxanthin + 2 Oxidized-ferredoxins (rxn48405)
- O2 + 2 H+ + beta-Cryptoxanthin + 2 reduced [2Fe-2S]-[ferredoxin] <=> H2O + Zeaxanthin + 2 oxidized [2Fe-2S]-[ferredoxin] (rxn49949)
- O2 + 2 H+ + beta-Cryptoxanthin + 2 reduced [2Fe-2S]-[ferredoxin] <=> H2O + (5R,6S)-5,6-epoxi-beta-cryptoxanthin + 2 oxidized [2Fe-2S]-[ferredoxin] (rxn52789)
- O2 + beta-Cryptoxanthin => beta-apo-10'-carotenal + 3-hydroxy-9-apo-beta-caroten-9-one (rxn56527)